QorR regulon
Streptomyces coelicolor A3(2), RegPrecise 3

Biological process: Energy metabolism
Regulator family: HxlR
Regulator locus tag: SCO4014
Regulog: QorR - Streptomycetaceae
Regulator type: Transcription factor
Regulation mode: repressor
Size: 3 genes in 2 operons
Method: comparative genomics reconstruction; positions are relative to the first gene's start codon

Regulated operons:
Operon qorR
  Site: GCACTCACTCATGGTGAGCGC at -38 (score 5.5)
  qorR (SCO4014): Redox-sensing transcriptional regulator QorR, HxlR family
Operon qorD-qorB
  Site: GCACTATCCTCTGGTTAGCGC at -69 (score 5.2)
  qorD (SCO4593): NADPH:quinone oxidoreductase 2, possible protective/detoxification role
  qorB (SCO4592): Quinone oxidoreductase 2, NAD(P)H dependent (EC 1.6.5.2)
